Relations of Homo sapiens TCF15 in Comparative Toxicogenomics Database, through Pathway Commons
This database curates links between chemicals and genes. Its gene-to-gene pairs are inferred by rule, often only because both genes are linked to the same chemical, so the cited papers may not show a direct effect.

TCF15 has its expression controlled by NOG [PMID 27188386].
TCF15 is affected by (+)-catechin [PMID 24763279]; 2,2',4,4',5,5'-hexachlorobiphenyl [PMID 23146750]; 5-fluorouracil [PMID 31711903]; CHIR 99021 [PMID 31711903]; Resveratrol [PMID 23557933]; abacavir [PMID 31711903]; all-trans-retinoic acid [PMID 31711903]; benzo[a]pyrene [PMID 27901495]; caffeine [PMID 31711903]; dabigatran [PMID 31711903]; dorsomorphin [PMID 27188386]; ethylene glycol [PMID 31711903]; isotretinoin [PMID 31711903]; lead(0) [PMID 19921347]; nilotinib [PMID 31711903]; penicillin [PMID 31711903]; phenytoin [PMID 31711903]; sodium arsenite [PMID 20371982]; streptomycin [PMID 31711903]; thalidomide [PMID 31711903]; valproic acid [PMID 27188386, 28001369, 31711903].